MNXR206642: reaction in the MetaNetX namespace

Reaction: (10Z,13Z,16Z)-docosatrienoyl-CoA (MNXM149266) + NADP(+) (MNXM5) = trans,cis,cis,cis-2,10,13,16-docosatetraenoyl-CoA (MNXM1560350) + H(+) (MNXM1) + NADPH (MNXM738702)
Mass and charge balanced.

The same reaction in each source database:
- VMH RE3168C: h + Nicotinamide adenine dinucleotide phosphate - reduced + trans,cis,cis,cis-2,10,13,16-docosatetraenoyl-CoA => Nicotinamide adenine dinucleotide phosphate + cis,cis,cis-10,13,16-docosatrienoyl-CoA
- VMH RE3168R: h + Nicotinamide adenine dinucleotide phosphate - reduced + trans,cis,cis,cis-2,10,13,16-docosatetraenoyl-CoA => Nicotinamide adenine dinucleotide phosphate + cis,cis,cis-10,13,16-docosatrienoyl-CoA
